A KEGG ortholog group

Pathways:
Ribosome (map03010)

Functional classification:
KEGG Orthology (KO) > Brite Hierarchies > Protein families: genetic information processing > Ribosome
Ribosome > Ribosomal proteins > Mitochondria/ Chloroplast > Large subunit
Ribosome > Ribosomal proteins > Bacteria > Large subunit
Ribosomal proteins [br01610.html] > Ribosomal proteins in prokaryotes and eukaryotes

This ortholog is large subunit ribosomal protein L34.
KEGG ortholog K02914
Symbol: RP-L34, MRPL34, rpmH

Genes in model organisms:
Homo sapiens (human): MRPL34
Mus musculus (house mouse): Mrpl34
Drosophila melanogaster (fruit fly): mRpL34
Saccharomyces cerevisiae (budding yeast): MRX14
Arabidopsis thaliana (thale cress): AT1G29070, AT3G13882
Escherichia coli K-12 MG1655: rpmH
Bacillus subtilis subsp. subtilis 168: rpmH
Rattus norvegicus (rat): Mrpl34
Danio rerio (zebrafish): mrpl34
Schizosaccharomyces pombe (fission yeast): mrx14
Oryza sativa japonica (Japanese rice): 4326350, 4327541
Mycobacterium tuberculosis H37Rv: rpmH
Pseudomonas aeruginosa PAO1: rpmH
Synechocystis sp. PCC 6803: rpl34

Cross-references:
COG: COG0230
GO: 0005762 0022625

References:
Feltens R et al. An unusual mechanism of bacterial gene expression revealed for the RNase P protein of Thermus strains. Proc Natl Acad Sci U S A 100:5724-9 (2003) doi:10.1073/pnas.0931462100
Hansen FG et al. The nucleotide sequence of the dnaA gene promoter and of the adjacent rpmH gene, coding for the ribosomal protein L34, of Escherichia coli. EMBO J 1:1043-8 (1982) PMID:6329723
